Organism: Aspergillus fumigatus (strain ATCC MYA-4609 / CBS 101355 / FGSC A1100 / Af293) (Neosartorya fumigata)

Member: Thioredoxin reductase gliT, gene gliT, UniProt E9RAH5, EC 1.8.1.-
  Cofactors: FAD
  Function: Thioredoxin reductase; part of the gene cluster that mediates the biosynthesis of gliotoxin, a member of the epipolythiodioxopiperazine (ETP) class of toxins characterized by a disulfide bridged cyclic dipeptide (PubMed:15979823, PubMed:21612254). The first step in gliotoxin biosynthesis is the condensation of serine and phenylalanine to form the cyclo-L-phenylalanyl-L-serine diketopiperazine (DKP) by the NRPS gliP (PubMed:17154540, PubMed:21612254). GliP is also able to produce the DKP cyclo-L-tryptophanyl-L-serine, suggesting that the substrate specificity of the first adenylation (A) domain in gliP is sufficiently relaxed to accommodate both L-Phe and L-Trp (PubMed:23434416). The cytochrome P450 monooxygenase gliC has been shown to catalyze the subsequent hydroxylation of the alpha-carbon of L-Phe in cyclo-L-phenylalanyl-L-serine whereas the second cytochrome P450 enzyme, gliF, is presumably involved in the modification of the DKP side chain (PubMed:23434416, PubMed:24039048). The glutathione S-transferase (GST) gliG then forms a bis-glutathionylated biosynthetic intermediate which is responsible for the sulfurization of gliotoxin (PubMed:21513890, PubMed:21749092). This bis-glutathionylated intermediate is subsequently processed by the gamma-glutamyl cyclotransferase gliK to remove both gamma-glutamyl moieties (PubMed:22903976, PubMed:24039048). Subsequent processing via gliI yields a biosynthetic intermediate, which is N-methylated via the N-methyltransferase gliN, before the gliotoxin oxidoreductase gliT-mediated disulfide bridge closure (PubMed:20548963, PubMed:22936680, PubMed:24039048, PubMed:25062268). GliN-mediated amide methylation confers stability to ETP, damping the spontaneous formation of tri- and tetrasulfides (PubMed:25062268). Intracellular dithiol gliotoxin oxidized by gliT is subsequently effluxed by gliA (PubMed:26150413). GliT is required for self-protection against gliotoxin (PubMed:20548963, PubMed:26150413). GliT plays a role in preventing dysregulation of the methyl/methionine cycle to control intracellular S-adenosylmethionine (SAM) depletion and S-adenosylhomocysteine (SAH) homeostasis during gliotoxin biosynthesis and exposure (PubMed:26150413).
  Evidence for the pathway: experimental (PMID:20548963)
Member: Protostadienol synthase helA, gene helA, UniProt Q4WR16, EC 5.4.99.32
  (S)-2,3-epoxysqualene = (17Z)-protosta-17(20),24-dien-3beta-ol [RHEA:30987] PMID:19216560, PMID:19415934, PMID:19951700, PMID:29158519
  Function: Protostadienol synthase; part of the gene cluster that mediates the biosynthesis of helvolic acid, an antibacterial nortriterpenoid (PubMed:19216560, PubMed:19415934, PubMed:19951700, PubMed:29158519). Protostadienol synthase helA cyclizes (3S)-oxidosqualene to (17Z)-protosta-17(20),24-dien-3-beta-ol (protostadienol) (PubMed:19216560, PubMed:19415934, PubMed:19951700, PubMed:29158519). The synthesis of protostadienol is followed by several steps of monooxygenation, dehydrogenation, and acyl transfer to yield the final helvolic acid (PubMed:19216560). Following the cyclization to the tetracyclic protostadienol by helA, cytochrome P450 monooxygenases helB1-mediated and helB2-mediated oxidation at C-4 and C-16, acyltransferase helD2-dependent acetylation of 16-OH, oxidation of C-21 by cytochrome P450 monooxygenase helB4, and short chain dehydrogenase helC-dependent oxidative decarboxylation yield the fusidane skeleton (PubMed:29158519). This intermediate is further modified in three additional steps mediated by the cytochrome P450 monooxygenase helB3, the acyltransferase helD1, and the 3-ketosteroid 1-dehydrogenase helE to give helvolic acid (PubMed:19216560, PubMed:19415934, PubMed:29158519). Compared with the late stages in the biosynthesis of helvolic acid, enzymes involved in the early stage modifications act in a relatively strict order (PubMed:29158519). The hydroxylation of C-16 by helB1 and subsequent acetylation by helD2 should occur before the helB3-mediated oxidation of C-21 (PubMed:29158519). C-4 demethylation in fusidane-type antibiotics proceeds in an unusual manner though it is also achieved by oxidative decarboxylation (PubMed:19415934, PubMed:29158519). The methyl group at C-4 beta position is oxidized by helB1 and subsequently removed by the short chain dehydrogenase helC (PubMed:19415934, PubMed:29158519).
  Evidence for the pathway: experimental (PMID:19216560, PMID:19415934, PMID:29158519)
Member: Cytochrome P450 monooxygenase helB1, gene helB1, UniProt Q4WR17, EC 1.-.-.-
  Cofactors: heme
  Location: Membrane; Single-pass membrane protein
  Function: Cytochrome P450 monooxygenase; part of the gene cluster that mediates the biosynthesis of helvolic acid, an antibacterial nortriterpenoid (PubMed:19216560, PubMed:19415934, PubMed:29158519). Protostadienol synthase helA cyclizes (3S)-oxidosqualene to (17Z)-protosta-17(20),24-dien-3-beta-ol (protostadienol) (PubMed:19216560, PubMed:19415934, PubMed:29158519). The synthesis of protostadienol is followed by several steps of monooxygenation, dehydrogenation, and acyl transfer to yield the final helvolic acid (PubMed:19216560). Following the cyclization to the tetracyclic protostadienol by helA, cytochrome P450 monooxygenases helB1-mediated and helB2-mediated oxidation at C-4 and C-16, acyltransferase helD2-dependent acetylation of 16-OH, oxidation of C-21 by cytochrome P450 monooxygenase helB4, and short chain dehydrogenase helC-dependent oxidative decarboxylation yield the fusidane skeleton (PubMed:29158519). This intermediate is further modified in three additional steps mediated by the cytochrome P450 monooxygenase helB3, the acyltransferase helD1, and the 3-ketosteroid 1-dehydrogenase helE to give helvolic acid (PubMed:19216560, PubMed:19415934, PubMed:29158519). Compared with the late stages in the biosynthesis of helvolic acid, enzymes involved in the early stage modifications act in a relatively strict order (PubMed:29158519). The hydroxylation of C-16 by helB1 and subsequent acetylation by helD2 should occur before the helB3-mediated oxidation of C-21 (PubMed:29158519). C-4 demethylation in fusidane-type antibiotics proceeds in an unusual manner though it is also achieved by oxidative decarboxylation (PubMed:19415934, PubMed:29158519). The methyl group at C-4 beta position is oxidized by helB1 and subsequently removed by the short chain dehydrogenase helC (PubMed:19415934, PubMed:29158519).
  Evidence for the pathway: experimental (PMID:19415934, PMID:29158519)
Member: Cytochrome P450 monooxygenase helB2, gene helB2, UniProt Q4WR18, EC 1.-.-.-
  Cofactors: heme
  Function: Cytochrome P450 monooxygenase; part of the gene cluster that mediates the biosynthesis of helvolic acid, an antibacterial nortriterpenoid (PubMed:19216560, PubMed:19415934, PubMed:29158519). Protostadienol synthase helA cyclizes (3S)-oxidosqualene to (17Z)-protosta-17(20),24-dien-3-beta-ol (protostadienol) (PubMed:19216560, PubMed:19415934, PubMed:29158519). The synthesis of protostadienol is followed by several steps of monooxygenation, dehydrogenation, and acyl transfer to yield the final helvolic acid (PubMed:19216560). Following the cyclization to the tetracyclic protostadienol by helA, cytochrome P450 monooxygenases helB1-mediated and helB2-mediated oxidation at C-4 and C-16, acyltransferase helD2-dependent acetylation of 16-OH, oxidation of C-21 by cytochrome P450 monooxygenase helB4, and short chain dehydrogenase helC-dependent oxidative decarboxylation yield the fusidane skeleton (PubMed:29158519). This intermediate is further modified in three additional steps mediated by the cytochrome P450 monooxygenase helB3, the acyltransferase helD1, and the 3-ketosteroid 1-dehydrogenase helE to give helvolic acid (PubMed:19216560, PubMed:19415934, PubMed:29158519). Compared with the late stages in the biosynthesis of helvolic acid, enzymes involved in the early stage modifications act in a relatively strict order (PubMed:29158519). The hydroxylation of C-16 by helB1 and subsequent acetylation by helD2 should occur before the helB3-mediated oxidation of C-21 (PubMed:29158519). C-4 demethylation in fusidane-type antibiotics proceeds in an unusual manner though it is also achieved by oxidative decarboxylation (PubMed:19415934, PubMed:29158519). The methyl group at C-4 beta position is oxidized by helB1 and subsequently removed by the short chain dehydrogenase helC (PubMed:19415934, PubMed:29158519).
  Evidence for the pathway: experimental (PMID:29158519, PMID:19415934)
Member: Cytochrome P450 monooxygenase helB3, gene helB3, UniProt Q4WR20, EC 1.-.-.-
  Cofactors: heme
  Function: Cytochrome P450 monooxygenase; part of the gene cluster that mediates the biosynthesis of helvolic acid, an antibacterial nortriterpenoid (PubMed:19216560, PubMed:19415934, PubMed:29158519). Protostadienol synthase helA cyclizes (3S)-oxidosqualene to (17Z)-protosta-17(20),24-dien-3-beta-ol (protostadienol) (PubMed:19216560, PubMed:19415934, PubMed:29158519). The synthesis of protostadienol is followed by several steps of monooxygenation, dehydrogenation, and acyl transfer to yield the final helvolic acid (PubMed:19216560). Following the cyclization to the tetracyclic protostadienol by helA, cytochrome P450 monooxygenases helB1-mediated and helB2-mediated oxidation at C-4 and C-16, acyltransferase helD2-dependent acetylation of 16-OH, oxidation of C-21 by cytochrome P450 monooxygenase helB4, and short chain dehydrogenase helC-dependent oxidative decarboxylation yield the fusidane skeleton (PubMed:29158519). This intermediate is further modified in three additional steps mediated by the cytochrome P450 monooxygenase helB3, the acyltransferase helD1, and the 3-ketosteroid 1-dehydrogenase helE to give helvolic acid (PubMed:19216560, PubMed:19415934, PubMed:29158519). Compared with the late stages in the biosynthesis of helvolic acid, enzymes involved in the early stage modifications act in a relatively strict order (PubMed:29158519). The hydroxylation of C-16 by helB1 and subsequent acetylation by helD2 should occur before the helB3-mediated oxidation of C-21 (PubMed:29158519). C-4 demethylation in fusidane-type antibiotics proceeds in an unusual manner though it is also achieved by oxidative decarboxylation (PubMed:19415934, PubMed:29158519). The methyl group at C-4 beta position is oxidized by helB1 and subsequently removed by the short chain dehydrogenase helC (PubMed:19415934, PubMed:29158519).
  Evidence for the pathway: experimental (PMID:29158519, PMID:19415934)
Member: Cytochrome P450 monooxygenase helB4, gene helB4, UniProt Q4WR22, EC 1.-.-.-
  Cofactors: heme
  Function: Cytochrome P450 monooxygenase; part of the gene cluster that mediates the biosynthesis of helvolic acid, an antibacterial nortriterpenoid (PubMed:19216560, PubMed:19415934, PubMed:29158519). Protostadienol synthase helA cyclizes (3S)-oxidosqualene to (17Z)-protosta-17(20),24-dien-3-beta-ol (protostadienol) (PubMed:19216560, PubMed:19415934, PubMed:29158519). The synthesis of protostadienol is followed by several steps of monooxygenation, dehydrogenation, and acyl transfer to yield the final helvolic acid (PubMed:19216560). Following the cyclization to the tetracyclic protostadienol by helA, cytochrome P450 monooxygenases helB1-mediated and helB2-mediated oxidation at C-4 and C-16, acyltransferase helD2-dependent acetylation of 16-OH, oxidation of C-21 by cytochrome P450 monooxygenase helB4, and short chain dehydrogenase helC-dependent oxidative decarboxylation yield the fusidane skeleton (PubMed:29158519). This intermediate is further modified in three additional steps mediated by the cytochrome P450 monooxygenase helB3, the acyltransferase helD1, and the 3-ketosteroid 1-dehydrogenase helE to give helvolic acid (PubMed:19216560, PubMed:19415934, PubMed:29158519). Compared with the late stages in the biosynthesis of helvolic acid, enzymes involved in the early stage modifications act in a relatively strict order (PubMed:29158519). The hydroxylation of C-16 by helB1 and subsequent acetylation by helD2 should occur before the helB3-mediated oxidation of C-21 (PubMed:29158519). C-4 demethylation in fusidane-type antibiotics proceeds in an unusual manner though it is also achieved by oxidative decarboxylation (PubMed:19415934, PubMed:29158519). The methyl group at C-4 beta position is oxidized by helB1 and subsequently removed by the short chain dehydrogenase helC (PubMed:19415934, PubMed:29158519).
  Evidence for the pathway: experimental (PMID:29158519, PMID:19415934)
Member: Short chain dehydrogenase helC, gene helC, UniProt Q4WR19, EC 1.1.1.-
  Function: Short chain dehydrogenase; part of the gene cluster that mediates the biosynthesis of helvolic acid, an antibacterial nortriterpenoid (PubMed:19216560, PubMed:19415934, PubMed:29158519). Protostadienol synthase helA cyclizes (3S)-oxidosqualene to (17Z)-protosta-17(20),24-dien-3-beta-ol (protostadienol) (PubMed:19216560, PubMed:19415934, PubMed:29158519). The synthesis of protostadienol is followed by several steps of monooxygenation, dehydrogenation, and acyl transfer to yield the final helvolic acid (PubMed:19216560). Following the cyclization to the tetracyclic protostadienol by helA, cytochrome P450 monooxygenases helB1-mediated and helB2-mediated oxidation at C-4 and C-16, acyltransferase helD2-dependent acetylation of 16-OH, oxidation of C-21 by cytochrome P450 monooxygenase helB4, and short chain dehydrogenase helC-dependent oxidative decarboxylation yield the fusidane skeleton (PubMed:29158519). This intermediate is further modified in three additional steps mediated by the cytochrome P450 monooxygenase helB3, the acyltransferase helD1, and the 3-ketosteroid 1-dehydrogenase helE to give helvolic acid (PubMed:19216560, PubMed:19415934, PubMed:29158519). Compared with the late stages in the biosynthesis of helvolic acid, enzymes involved in the early stage modifications act in a relatively strict order (PubMed:29158519). The hydroxylation of C-16 by helB1 and subsequent acetylation by helD2 should occur before the helB3-mediated oxidation of C-21 (PubMed:29158519). C-4 demethylation in fusidane-type antibiotics proceeds in an unusual manner though it is also achieved by oxidative decarboxylation (PubMed:19415934, PubMed:29158519). The methyl group at C-4 beta position is oxidized by helB1 and subsequently removed by the short chain dehydrogenase helC (PubMed:19415934, PubMed:29158519).
  Evidence for the pathway: experimental (PMID:19415934, PMID:29158519)
Member: Acyltransferase helD1, gene helD1, UniProt Q4WR21, EC 2.3.1.-
  Function: Acyltransferase; part of the gene cluster that mediates the biosynthesis of helvolic acid, an antibacterial nortriterpenoid (PubMed:19216560, PubMed:19415934, PubMed:29158519). Protostadienol synthase helA cyclizes (3S)-oxidosqualene to (17Z)-protosta-17(20),24-dien-3-beta-ol (protostadienol) (PubMed:19216560, PubMed:19415934, PubMed:29158519). The synthesis of protostadienol is followed by several steps of monooxygenation, dehydrogenation, and acyl transfer to yield the final helvolic acid (PubMed:19216560). Following the cyclization to the tetracyclic protostadienol by helA, cytochrome P450 monooxygenases helB1-mediated and helB2-mediated oxidation at C-4 and C-16, acyltransferase helD2-dependent acetylation of 16-OH, oxidation of C-21 by cytochrome P450 monooxygenase helB4, and short chain dehydrogenase helC-dependent oxidative decarboxylation yield the fusidane skeleton (PubMed:29158519). This intermediate is further modified in three additional steps mediated by the cytochrome P450 monooxygenase helB3, the acyltransferase helD1, and the 3-ketosteroid 1-dehydrogenase helE to give helvolic acid (PubMed:19216560, PubMed:19415934, PubMed:29158519). Compared with the late stages in the biosynthesis of helvolic acid, enzymes involved in the early stage modifications act in a relatively strict order (PubMed:29158519). The hydroxylation of C-16 by helB1 and subsequent acetylation by helD2 should occur before the helB3-mediated oxidation of C-21 (PubMed:29158519). C-4 demethylation in fusidane-type antibiotics proceeds in an unusual manner though it is also achieved by oxidative decarboxylation (PubMed:19415934, PubMed:29158519). The methyl group at C-4 beta position is oxidized by helB1 and subsequently removed by the short chain dehydrogenase helC (PubMed:19415934, PubMed:29158519).
  Evidence for the pathway: experimental (PMID:29158519, PMID:19415934)
Member: Acyltransferase helD2, gene helD2, UniProt Q4WR23, EC 2.3.1.-
  Function: Acyltransferase; part of the gene cluster that mediates the biosynthesis of helvolic acid, an antibacterial nortriterpenoid (PubMed:19216560, PubMed:19415934, PubMed:29158519). Protostadienol synthase helA cyclizes (3S)-oxidosqualene to (17Z)-protosta-17(20),24-dien-3-beta-ol (protostadienol) (PubMed:19216560, PubMed:19415934, PubMed:29158519). The synthesis of protostadienol is followed by several steps of monooxygenation, dehydrogenation, and acyl transfer to yield the final helvolic acid (PubMed:19216560). Following the cyclization to the tetracyclic protostadienol by helA, cytochrome P450 monooxygenases helB1-mediated and helB2-mediated oxidation at C-4 and C-16, acyltransferase helD2-dependent acetylation of 16-OH, oxidation of C-21 by cytochrome P450 monooxygenase helB4, and short chain dehydrogenase helC-dependent oxidative decarboxylation yield the fusidane skeleton (PubMed:29158519). This intermediate is further modified in three additional steps mediated by the cytochrome P450 monooxygenase helB3, the acyltransferase helD1, and the 3-ketosteroid 1-dehydrogenase helE to give helvolic acid (PubMed:19216560, PubMed:19415934, PubMed:29158519). Compared with the late stages in the biosynthesis of helvolic acid, enzymes involved in the early stage modifications act in a relatively strict order (PubMed:29158519). The hydroxylation of C-16 by helB1 and subsequent acetylation by helD2 should occur before the helB3-mediated oxidation of C-21 (PubMed:29158519). C-4 demethylation in fusidane-type antibiotics proceeds in an unusual manner though it is also achieved by oxidative decarboxylation (PubMed:19415934, PubMed:29158519). The methyl group at C-4 beta position is oxidized by helB1 and subsequently removed by the short chain dehydrogenase helC (PubMed:19415934, PubMed:29158519).
  Evidence for the pathway: experimental (PMID:29158519, PMID:19415934)
Member: 3-ketosteroid 1-dehydrogenase helE, gene helE, UniProt Q4WR24, EC 1.3.-.-
  Cofactors: FAD
  Function: 3-ketosteroid 1-dehydrogenase; part of the gene cluster that mediates the biosynthesis of helvolic acid, an antibacterial nortriterpenoid (PubMed:19216560, PubMed:19415934, PubMed:29158519). Protostadienol synthase helA cyclizes (3S)-oxidosqualene to (17Z)-protosta-17(20),24-dien-3-beta-ol (protostadienol) (PubMed:19216560, PubMed:19415934, PubMed:29158519). The synthesis of protostadienol is followed by several steps of monooxygenation, dehydrogenation, and acyl transfer to yield the final helvolic acid (PubMed:19216560). Following the cyclization to the tetracyclic protostadienol by helA, cytochrome P450 monooxygenases helB1-mediated and helB2-mediated oxidation at C-4 and C-16, acyltransferase helD2-dependent acetylation of 16-OH, oxidation of C-21 by cytochrome P450 monooxygenase helB4, and short chain dehydrogenase helC-dependent oxidative decarboxylation yield the fusidane skeleton (PubMed:29158519). This intermediate is further modified in three additional steps mediated by the cytochrome P450 monooxygenase helB3, the acyltransferase helD1, and the 3-ketosteroid 1-dehydrogenase helE to give helvolic acid (PubMed:19216560, PubMed:19415934, PubMed:29158519). Compared with the late stages in the biosynthesis of helvolic acid, enzymes involved in the early stage modifications act in a relatively strict order (PubMed:29158519). The hydroxylation of C-16 by helB1 and subsequent acetylation by helD2 should occur before the helB3-mediated oxidation of C-21 (PubMed:29158519). C-4 demethylation in fusidane-type antibiotics proceeds in an unusual manner though it is also achieved by oxidative decarboxylation (PubMed:19415934, PubMed:29158519). The methyl group at C-4 beta position is oxidized by helB1 and subsequently removed by the short chain dehydrogenase helC (PubMed:19415934, PubMed:29158519).
  Evidence for the pathway: experimental (PMID:29158519, PMID:19415934)

Pathway: Mycotoxin biosynthesis in Aspergillus fumigatus (strain ATCC MYA-4609 / CBS 101355 / FGSC A1100 / Af293) (Neosartorya fumigata). (part 2 of 2)
